CLCN2
Organism: Homo sapiens
Protein name: Chloride channel protein 2

Ligands in cell-cell communication lists:
Arachidonic acid: listed by MEBOCOST, MetaLinksDB; metabolite channel; metabolite activation; score 800
Lubiprostone: listed by MetaLinksDB; metabolite activation; score 800